cyazofamid
Homo sapiens, Comparative Toxicogenomics Database, MeSH C465366

Cyazofamid results in decreased expression of mRNA:
- CYP3A5 (PMID 34642769)

Cyazofamid results in decreased activity of protein:
- DIO1 (PMID 29228274)

Cyazofamid results in increased activity of protein:
- ESRRA (PMID 20143881)

Interactions in context:
- ABCB1 protein results in increased transport of cyazofamid (PMID 32003934)
- cyazofamid affects the reaction [ABCB1 protein results in increased uptake of Digoxin] (PMID 32003934)
- Verapamil inhibits the reaction [ABCB1 protein results in increased transport of cyazofamid] (PMID 32003934)
- ABCC2 protein results in increased uptake of cyazofamid (PMID 32003934)
- ABCG2 protein results in increased uptake of cyazofamid (PMID 32003934)
- cyazofamid inhibits the reaction [SLC22A6 protein results in increased uptake of p-Aminohippuric Acid] (PMID 32003934)
- cyazofamid inhibits the reaction [SLC22A8 protein results in increased uptake of estrone sulfate] (PMID 32003934)
- cyazofamid inhibits the reaction [SLCO1B1 protein results in increased uptake of estrone sulfate] (PMID 32003934)
- cyazofamid inhibits the reaction [SLCO1B3 protein results in increased uptake of estrone sulfate] (PMID 32003934)

Effects on cell and tissue processes:
- cyazofamid affects ATP metabolic process, in Hep G2 Cells, Cytoplasm (PMID 34642769)
- [cyazofamid affects ATP metabolic process] which results in decreased abundance of Adenosine Triphosphate, in Hep G2 Cells, Cytoplasm (PMID 34642769)
- cyazofamid results in decreased cellular metabolic process, in Kidney, Cell Line, Transformed (PMID 32607615)
- cyazofamid results in decreased cellular metabolic process, in Neurons, Cell Line, Tumor (PMID 33512557)
- cyazofamid results in increased cellular respiration, in Kidney, Cell Line, Transformed (PMID 32607615)
- cyazofamid results in increased cellular respiration, in Hep G2 Cells (PMID 32607615)
- cyazofamid results in increased cellular response to DNA damage stimulus, in Spleen, Lymphocytes, Cell Line (PMID 19591892)
- cyazofamid results in increased cellular response to DNA damage stimulus, in HCT116 Cells (PMID 19591892)
- cyazofamid results in increased glycolytic process, in Kidney, Cell Line, Transformed (PMID 32607615)
- cyazofamid results in decreased neuron projection development, in Neurons, Cell Line, Tumor (PMID 33512557)
- cyazofamid results in decreased neuron projection development, in Neurons, Cell Line, Transformed (PMID 33512557)
- cyazofamid affects regulation of mitochondrial membrane potential, in Kidney, Cell Line, Transformed, Mitochondria (PMID 32607615)
- cyazofamid affects regulation of mitochondrial membrane potential, in Neurons, Cell Line, Tumor, Mitochondria (PMID 33512557)
